microRNA: hsa-miR-302d-5p
Species: Homo sapiens
Database: DIANA-TarBase

Experimentally supported targets (50):
- AHNAK (AHNAK nucleoprotein)
- AKAP11 (A-kinase anchoring protein 11)
- ATP9A (ATPase phospholipid transporting 9A)
- CDKN1B (cyclin dependent kinase inhibitor 1B)
- CHAF1A (chromatin assembly factor 1 subunit A)
- CKAP4 (cytoskeleton associated protein 4)
- CNBP (CCHC-type zinc finger nucleic acid binding protein)
- CRIM1 (cysteine rich transmembrane BMP regulator 1)
- CXCL2 (C-X-C motif chemokine ligand 2)
- CXCL8 (C-X-C motif chemokine ligand 8)
- DOCK5 (dedicator of cytokinesis 5)
- EIF4G1 (eukaryotic translation initiation factor 4 gamma 1)
- FAM43A (family with sequence similarity 43 member A)
- FKBP9 (FKBP prolyl isomerase 9)
- FNDC3B (fibronectin type III domain containing 3B)
- HEATR1 (HEAT repeat containing 1)
- HNRNPU (heterogeneous nuclear ribonucleoprotein U)
- HSPA9 (heat shock protein family A (Hsp70) member 9)
- KIZ (kizuna centrosomal protein)
- MAGEF1 (MAGE family member F1)
- MLLT10 (MLLT10 histone lysine methyltransferase DOT1L cofactor)
- MSANTD3 (Myb/SANT DNA binding domain containing 3)
- NRP1 (neuropilin 1)
- NUCKS1 (nuclear casein kinase and cyclin dependent kinase substrate 1)
- NUFIP2 (nuclear FMR1 interacting protein 2)
- OTUD4 (OTU deubiquitinase 4)
- PAIP2 (poly(A) binding protein interacting protein 2)
- PDHX (pyruvate dehydrogenase complex component X)
- PPIG (peptidylprolyl isomerase G)
- PRKAR1A (protein kinase cAMP-dependent type I regulatory subunit alpha)
- PSIP1 (PC4 and SRSF1 interacting protein 1)
- PTPRG (protein tyrosine phosphatase receptor type G)
- PTPRM (protein tyrosine phosphatase receptor type M)
- RND3 (Rho family GTPase 3)
- RPL31 (ribosomal protein L31)
- RPS23 (ribosomal protein S23)
- SAE1 (SUMO1 activating enzyme subunit 1)
- SEC24A (SEC24 homolog A, COPII component)
- SECISBP2L (SECIS binding protein 2 like)
- SNTB2 (syntrophin beta 2)
- SQSTM1 (sequestosome 1)
- SRGAP1 (SLIT-ROBO Rho GTPase activating protein 1)
- SRRM2 (serine/arginine repetitive matrix 2)
- SRSF1 (serine and arginine rich splicing factor 1)
- TAF13 (TATA-box binding protein associated factor 13)
- TPM4 (tropomyosin 4)
- TRAK2 (trafficking kinesin protein 2)
- ZBTB38 (zinc finger and BTB domain containing 38)
- ZFR (zinc finger RNA binding protein)
- ZNF281 (zinc finger protein 281)
